Pathway figure: NACT induces significant upregulation of lactylation on key DDR proteins, including PARP1
Paper: Lactylome Reprogramming Mediates Therapeutic Response and Adaptation to Neoadjuvant Chemotherapy in Esophageal Squamous Cell Carcinoma. Panpan Peng, et al. Mol Cell Proteomics. 2026 May;25(5). PMC13195773, F5
Candidate Homo sapiens genes, from OCR of the figure and alias matching: APEX1, HMGB1, NPM1, NUCKS1, PARP1, PCNA, TOP1, PNKP, CBX3, TDP1, NIPBL, XPC, GTF2H3, ERCC3, RPA1, NONO, TRRAP, ARID2, FUS, HMGB2, DEK, MRE11, RAD50, PML, RIF1, SMCHD1, HDAC1, XRCC5, CHD2, LIG4

Caption: NACT induces significant upregulation of lactylation on key DDR proteins, including PARP1. A, differential expression of lactylation sites enriched in the DDR pathway within CLANs, shown as tumor/normal fold change (FC) across the three groups. p Values were adjusted using the BH method. ∗Adjusted p < 0.05. B, impact of Kla on DDR pathways. The left bar plot shows the GSEA normalized enrichment scores (NESs) for four DDR pathways across the three groups. Bar color indicates -log10 (p value). The DDR pathways comprise base excision repair (BER), nucleotide excision repair (NER), nonhomologous end joining (NHEJ), and homologous recombination (HR). The right heatmap displays Spearman's correlation coefficients between CLAN Kla site expression (from Fig. 5A) and the ssGSEA enrichment scores of the four DDR pathways. ∗Adjusted p < 0.05 (BH method). Gene sets were obtained from the GO-BP database. C, NACT-induced dynamic profile of proteins and Kla within the DDR pathway. Red oval indicates proteins with upregulated DELs, followed by their specific Kla sites and corresponding fold changes. Protein expression fold changes (tumor/normal) are shown below protein identifiers. D, MS/MS spectrum of the PARP1 K654la peptide. The b-ions represent N-terminal fragments, whereas the y-ions indicate C-terminal fragments. E, lactate-induced PARP1 lactylation. FLAG-tagged PARP1 was ectopically expressed in KYSE-150, KYSE-450, and KYSE-30 cell lines, followed by treatment with or without 10 mM sodium lactate (NaLa) for 24 h. PARP1 lactylation was analyzed by immunoprecipitation and Western blot (IP–WB) analysis. F, suppression of lactate-induced PARP1 lactylation by K654R mutation. FLAG-tagged PARP1 WT and K654R mutant were expressed in KYSE-150, KYSE-450, and KYSE-30 cell lines, followed by 10 mM NaLa treatment for 24 h. PARP1 lactylation status was analyzed by IP–WB analysis. BH, Benjamini–Hochberg; CLAN, crucial lactylation regulator associated with NACT; DDR, DNA damage response; DEL, differentially expressed Kla site; GO–BP, Gene Ontology Biological Process; GSEA, gene set enrichment analysis; Kla, lysine lactylation; MS, mass spectrometry; NACT, neoadjuvant chemotherapy; PARP1, poly(ADP-ribose) polymerase 1; ssGSEA, single-sample gene set enrichment analysis
